Flnc (MGI:MGI:95557)
GO-CAM causal activity model. Organism: Mus musculus.

Annotated activities:
- Flnc has actin binding [PMID 8088838]
- Flnc acts causally upstream of or within actin filament-based process [PMID 8088838]
Other statements:
- Flnc (located in actin cytoskeleton) [PMID 8088838]